Caption: Armadillo has at least two distinct cellular functions. When Wnt/Wg pathway is off, the destruction complex prevents accumulation of Arm (Armadillo) by proteolysis. When the Wnt/Wg pathway is on, inactivation of the destruction complex allows Arm to accumulate, enter the nucleus, and activate expression of the Wnt/Wg response genes. Arm is also known to play a role in cell adhesion, where it binds to cadherin at the plasma membrane of the cell.
Paper: Armadillo regulates nociceptive sensitivity in the absence of injury. Christine Hale, et al. Mol Pain. 2022;18:17448069221111155. PMC9500252, F1
Pathway figure: Armadillo regulates nociceptive sensitivity in the absence of injury
